RBM38 (RNA binding motif protein 38)
Homo sapiens, PhosphoSitePlus regulatory sites

Protein type: RNA-binding
UniProt: Q9H0Z9

Modified sites with a known effect (1):
- S195 phosphorylation: DQYPYAAsPATAASF | function: molecular association, regulation | process: cell cycle regulation; carcinogenesis, induced; cell growth, inhibited; signaling pathway regulation; translation, induced; RNA stability, altered | protein binding: RBM38 (disrupted); eIF4G (induced); AGO2 (disrupted); EIF4E (disrupted) | PMID 24142875; 25823026; 30567739; 33472892; 33664057; 35568694
